Organism: Aliivibrio fischeri (strain ATCC 700601 / ES114) (Vibrio fischeri)

Member: o-succinylbenzoate synthase, gene menC (VF_1667), UniProt Q5E484, EC 4.2.1.113
  (1R,6R)-6-hydroxy-2-succinyl-cyclohexa-2,4-diene-1-carboxylate = 2-succinylbenzoate + H2O [RHEA:10196]
  Cofactors: a divalent metal cation
  Function: Converts 2-succinyl-6-hydroxy-2,4-cyclohexadiene-1-carboxylate (SHCHC) to 2-succinylbenzoate (OSB).
  Evidence for the pathway: by sequence model
Member: 2-succinyl-5-enolpyruvyl-6-hydroxy-3-cyclohexene-1-carboxylate synthase, gene menD (VF_1671), UniProt Q5E480, EC 2.2.1.9
  isochorismate + 2-oxoglutarate + H(+) = 5-enolpyruvoyl-6-hydroxy-2-succinyl-cyclohex-3-ene-1-carboxylate + CO2 [RHEA:25593]
  Cofactors: Mg(2+), Mn(2+), thiamine diphosphate
  Evidence for the pathway: by sequence model

Pathway: menaquinone biosynthesis (quinol/quinone metabolism) in Aliivibrio fischeri (strain ATCC 700601 / ES114) (Vibrio fischeri).
